Tetracycline (cpd03977) in ModelSEED biochemistry

formula C22H24N2O8, charge 0, mass 443.0; SMILES C[NH+](C)[C@@H]1C([O-])=C(C(N)=O)C(=O)[C@@]2(O)C(O)=C3C(=O)c4c(O)cccc4[C@@](C)(O)[C@H]3C[C@@H]12; InChIKey OFVLGDICTFRJMM-WESIUVDSSA-N

Synonyms: (1S,4aS,11S,11aS,12aS)-3-carbamoyl-1-(dimethylazaniumyl)-4a,5,7,11-tetrahydroxy-11-methyl-4,6-dioxo-1,4,4a,6,11,11a,12,12a-octahydrotetracen-2-olate

KEGG C06570; MetaCyc CPD0-1414; ChEBI 77932; BiGG ttrcyc

Formed in:
- NADPH + H+ + 12-Dehydrotetracycline <=> NADP + Tetracycline (rxn03758)
- H2O [inside] + ATP [inside] + Tetracycline [inside] => ADP [inside] + Phosphate [inside] + H+ [inside] + Tetracycline [outside] (rxn18876, EC 3.6.3.44)
- Tetracycline [inside] + Antibiotics [outside] <=> Tetracycline [outside] + Antibiotics [inside] (rxn29729)
- 12-Dehydrotetracycline + Reduced-Factor-F420 <=> Tetracycline + Oxidized-Factor-F420 (rxn41977, EC 1.3.98.4)
- H+ [outside] + Tetracycline [inside] <=> H+ [inside] + Tetracycline [outside] (rxn50363)
- Tetracycline [inside] <=> Tetracycline [outside] (rxn50364)
Consumed in:
- NADPH + O2 + H+ + Tetracycline => H2O + NADP + 11a-hydroxytetracycline (rxn43214)
- NADPH + O2 + 2 H+ + Tetracycline => 2 H2O + NADP + 2 CO + 3-[(2Z,4Z)-5-carbamoyl-3-(dimethylamino)-4-hydroxypenta-2,4-dien-1-yl]-1,8-dihydroxy-4-methylnaphthalene-2-carboxylate (rxn45297)
- O2 + Cl- + FADH2 + Tetracycline => 2 H2O + FAD + Chlortetracycline (rxn47665, EC 1.14.19.49)
- H+ + Tetracycline + oxidized coenzyme F420-(gamma-L-Glu)(n) <=> 12-Dehydrotetracycline + reduced coenzyme F420-(gamma-L-Glu)(n) (rxn52948)